LAIR1 signalling pathway in malaria.The LAIR1 pathway is activated by attachment of collagen and collagenous ligands (C1q) to LAIR1 extracellular surface
Molecular basis of reduced LAIR1 expression in childhood severe malarial anaemia: Implications for leukocyte inhibitory signalling. Angela O. Achieng, et al. EBioMedicine. 2019 Jul;45:278-289. PMC6642411, F5

LAIR1 signalling pathway in malaria.The LAIR1 pathway is activated by attachment of collagen and collagenous ligands (C1q) to LAIR1 extracellular surface. This results in phosphorylation of intracellular LAIR1 ITIM tyrosine residues by Src family kinases. Phosphorylated ITIMs serve as docking sites for recruitment of SHP-1 and SHP-2 phosphatases. SHP-1 and SHP-2 become localized to phosphorylated ITIMs through their regulatory SH2 domains, subsequently inducing their phosphatase activity. Activated SHP-1 has been shown to block activation and nuclear translocation of nuclear factor nuclear factor-kappa beta (NF-κB) through de-phosphorylation of inhibitor of kappa-beta kinase complex (IKK). SHP-1 phosphatase activity also inhibits activation and translocation of IRFs from the cytoplasm to the nucleus by preventing TANK-binding kinase 1 (TANK-1) phosphorylation of interferon regulatory factors (IRFs). These events subsequently block transcription of inflammatory mediator encoding genes with response elements for IRFs and NF-κB. SHP-2 inhibits activation of IRF 8 and blocks expression of phagocyte NADPH oxidase (gp91PHOX). LAIR1 inhibitory signalling is regulated by soluble LAIR1 and LAIR2 (soluble homolog of LAIR1) through competition for collagenous ligands. Children with SMA had increased circulating levels of sLAIR1 and sLAIR2 indicative of enhanced receptor shedding. C1q was reduced in children with SMA, thereby, limiting ligand availability. Phagocytosis of PfHz antagonizes LAIR1 signalling through down-regulation of LAIR1 ITIM and SHP-1 phosphorylation, but does not alter SHP-2 phosphorylation. Leukocytic ingestion of PfHz also decreases LAIR1 transcripts and protein. These events result in NF-κB activation and the consequent production of pro-inflammatory mediators that enhance the pathogenesis of SMA. Red arrows represent ligand-receptor interaction, black solid arrows represent activation, and dashed black arrows represent blockade. (For interpretation of the references to colour in this figure legend, the reader is referred to the web version of this article.)

Automatic matches of the figure's words to Homo sapiens gene names (unchecked): PTPN11, CHUK, IFNA7, TRIM63, IKBKB, IFNK, PTPN6, IFNA6, IFNA5, IFNA8, IFNA13, IFNA14, IFNA16, IFNA17, IFNA21, IFNB1, IRF8, LAIR2, NFKB1, IFNA2, IFNA4, IFNW1, IFNA10, IFNA1, IKBKG
